Kinetic measurements of one enzymatic reaction
Homo sapiens: beta-ketoacyl-acyl-carrier-protein synthase I (EC 2.3.1.41), OXSM (Q9NWU1). Source: Cloning, expression, and characterization of the human mitochondrial beta-ketoacyl synthase. Complementation of the yeast CEM1 knock-out strain (PMID 15668256).
  forward direction; rate law Michaelis-Menten; recombinant; pH 6.8, 37 °C; concentration(Butyryl-[acp]) 1e-06 to 1e-05 M, Km(Butyryl-[acp]) 3.9e-06 ± 7e-07 M, kcat/Km(Butyryl-[acp]) 0.02533 M^-1 s^-1, Vmax 2.15e-06 ± 1.4e-07 mol s^-1 g^-1, concentration(unknown compound) 2.7e-08 M

Reaction: Malonyl-[acyl-carrier protein] + Butyryl-[acp] <-> CO2 + Holo-[acyl-carrier protein] + 3-Oxohexanoyl-[acp] (SABIO-RK)